KDM5D (Homo sapiens): relations recorded in Comparative Toxicogenomics Database

KDM5D is affected by N(alpha)-methyl-L-tryptophan [PMID 31054353]; Resveratrol [PMID 23557933]; acrolein [PMID 32699268]; alpha-pinene [PMID 32699268]; arsenite(3-) [PMID 23974009]; benzo[a]pyrene [PMID 27901495]; doxorubicin [PMID 29803840]; ozone [PMID 32699268]; potassium chromate [PMID 22714537]; valproic acid [PMID 29154799]; volatile organic compound [PMID 32699268].